# ABC-type tungstate transporter
EC 7.3.2.6
Class: Translocases > Catalysing the translocation of inorganic anions and their chelates > Linked to the hydrolysis of a nucleoside triphosphate
Systematic name: ATP phosphohydrolase (ABC-type, tungstate-importing)
Also called: tungstate transporter; tungstate-importing ATPase; tungstate-specific ABC transporter; WtpABC; TupABC

Reaction
  ATP + H2O + tungstate-[tungstate-binding protein][side 1] = ADP + phosphate + tungstate[side 2] + [tungstate-binding protein][side 1]

Reactions in KEGG
  ATP + H2O + Tungstate <=> ADP + Orthophosphate + Tungstate (R10531)

Substrates
  ATP; H2O; tungstate-[tungstate-binding protein][side 1]

Products
  ADP; phosphate; tungstate[side 2]; [tungstate-binding protein][side 1]

Comment
  An ATP-binding cassette (ABC) type transporter, characterized by the presence of two similar ATP-binding domains/proteins and two integral membrane domains/proteins. The enzyme, characterized from the archaeon Pyrococcus furiosus, the Gram-positive bacterium Eubacterium acidaminophilum and the Gram-negative bacterium Campylobacter jejuni, interacts with an extracytoplasmic substrate binding protein and mediates the import of tungstate into the cell for incorporation into tungsten-dependent enzymes.

Orthologs
  tungstate transport system ATP-binding protein (tupC, vupC, K06857)
  molybdate/tungstate transport system ATP-binding protein (wtpC, K15497)

History
  EC 7.3.2.6 created 2013 as EC 3.6.3.55, transferred 2018 to EC 7.3.2.6

References
  Makdessi K et al. Tungstate Uptake by a highly specific ABC transporter in Eubacterium acidaminophilum. J Biol Chem 276:24557-64 (2001) PMID:11292832
  Bevers LE et al. Tungsten transport protein A (WtpA) in Pyrococcus furiosus: the first member of a new class of tungstate and molybdate transporters. J Bacteriol 188:6498-505 (2006) PMID:16952940
  Smart JP et al. A role for tungsten in the biology of Campylobacter jejuni: tungstate stimulates  formate dehydrogenase activity and is transported via an ultra-high affinity ABC  system distinct from the molybdate transporter. Mol Microbiol 74:742-57 (2009) PMID:19818021
